MNXR96531: Phosphatidylinositol synthase (Homo sapiens, C16:0, C18:2)

Reaction: CMP + Phosphatidylinositol (homo sapiens, C16:0, C18:2) = myo-inositol + CDP diacylglycerol (homo sapiens, C16:0, C18:2)
Not balanced or not checked.
Compounds:
- CMP (MNXM1103302; chebi:60377), C9H12N3O8P, charge -2, SMILES NC1=NC(=O)N([C@@H]2O[C@H](COP(=O)([O-])[O-])[C@@H](O)[C@H]2O)C=C1
- Phosphatidylinositol (homo sapiens, C16:0, C18:2) (MNXM147261; biggM:pail_hs_16_0_18_2)
- myo-inositol (MNXM1105941; chebi:17268), C6H12O6, charge 0, SMILES O[C@H]1[C@H](O)[C@@H](O)[C@H](O)[C@@H](O)[C@H]1O
- CDP diacylglycerol (homo sapiens, C16:0, C18:2) (MNXM148143; biggM:cdpdag_hs_16_0_18_2)

The same reaction in each source database:
- BiGG CDIPTr_16_0_18_2 (Phosphatidylinositol synthase (Homo sapiens, C16:0, C18:2)): CMP C9H12N3O8P + H+ + Phosphatidylinositol (homo sapiens, C16:0, C18:2) = Myo-Inositol + CDP diacylglycerol (homo sapiens, C16:0, C18:2)
